Kinetic measurements of one enzymatic reaction
Mus musculus: 3(or 17)alpha-hydroxysteroid dehydrogenase (EC 1.1.1.209), Akr1c21 (Q91WR5). Source: Characterization of two isoforms of mouse 3(17)alpha-hydroxysteroid dehydrogenases of the aldo-keto reductase family (PMID 15577209).
  reverse direction; tissue kidney; rate law Michaelis-Menten; recombinant; pH 7, 25 °C; Km(11beta,21-Dihydroxy-5beta-pregnane-3,20-dione) 6.2e-06 M, kcat/Km(11beta,21-Dihydroxy-5beta-pregnane-3,20-dione) 1.667e+04 M^-1 s^-1, concentration(NADPH) 0.0001 M, kcat 0.1167 s^-1
  reverse direction; tissue kidney; rate law Michaelis-Menten; recombinant; pH 7, 25 °C; concentration(NADPH) 0.0001 M, kcat/Km(11beta,21-Dihydroxy-5beta-pregnane-3,20-dione) 1.667e+04 M^-1 s^-1, Km(11beta,21-Dihydroxy-5beta-pregnane-3,20-dione) 9.4e-06 M, kcat 0.1833 s^-1

Reaction: NADP+ + Tetrahydrocorticosterone <-> H+ + NADPH + 11beta,21-Dihydroxy-5beta-pregnane-3,20-dione (SABIO-RK)